Organism: Homo sapiens
Source: TRRUST v2
Content: regulatory links found by sentence-based text mining and checked by hand

Activated targets (3):
- ITGA5 (integrin subunit alpha 5): PMID 22227038
- POU5F1 (POU class 5 homeobox 1): PMID 23049906
- VIM (vimentin): PMID 22227038

Repressed targets (3):
- CDH1 (cadherin 1): PMID 11430829, 20053763, 20682777, 22227038, 23376074
- CXADR (CXADR cell adhesion molecule): PMID 10487759
- MEOX2 (mesenchyme homeobox 2): PMID 20516212

Transcription factor: ZEB2 (zinc finger E-box binding homeobox 2)
